A biochemical reaction

Equation:
L-Alanine + 2-Oxo acid <=> Pyruvate + L-Amino acid

Compounds:
* Pyruvate (C00022, C3H4O3)
* L-Alanine (C00041, C3H7NO2)
* L-Amino acid (C00151, C2H4NO2R)
* 2-Oxo acid (C00161, C2HO3R)

Substrate-product pairs:
* Pyruvate / L-Alanine (RC00008)
* L-Amino acid / 2-Oxo acid (RC00025)

This reaction is L-alanine:2-oxo-acid aminotransferase.
KEGG reaction R01261

Enzymes:
* alanine---oxo-acid transaminase (EC 2.6.1.12)

Comment:
* general reaction

Cross-references:
* RHEA: 19956
